Organism: Mycobacterium leprae (strain TN)

Member: FO synthase, gene fbiC (ML1492), UniProt Q9CBX6, EC 4.3.1.32, 2.5.1.147
  5-amino-6-(D-ribitylamino)uracil + L-tyrosine + S-adenosyl-L-methionine = 5-amino-5-(4-hydroxybenzyl)-6-(D-ribitylimino)-5,6-dihydrouracil + 2-iminoacetate + 5'-deoxyadenosine + L-methionine + H(+) [RHEA:55200]
  5-amino-5-(4-hydroxybenzyl)-6-(D-ribitylimino)-5,6-dihydrouracil + S-adenosyl-L-methionine = 7,8-didemethyl-8-hydroxy-5-deazariboflavin + 5'-deoxyadenosine + L-methionine + NH4(+) + H(+) [RHEA:55204]
  Cofactors: [4Fe-4S] cluster

Pathway: coenzyme F0 biosynthesis (cofactor biosynthesis) in Mycobacterium leprae (strain TN).
